SynGO synapse annotation of Arc
Organism: Rattus norvegicus
Type: Gene Ontology causal activity model
Rationale: Fig.2: "Endophilin 2, 3 and Arc Localize to Post-synaptic Sites with GluR1 in Hippocampal Neurons" - "Arc immuno-EM gold particles were present throughout the spine but were enriched over the postsynaptic density (PSD) where they appeared at, or very near, the plasma membrane (Figure 2B)." - "Consistent with EM localizations, Arc protein localized in DIV 21 hippocampal primary neurons to dendrites with puncta in spines, and colocalized with both the AMPAR subunit GluR1 and endophilin 3 (Figures 2C)." Supplemental Figure S4A: "Arc and Endophilin Associate with Endosomes in Neurons" - "When Arc was expressed individually, the transgene accumulates in dendrites with a uniform, dispersed distribution, and shows enrichment in dendritic spines (Supplemental Figure S4A)". Experimental description: - Species of neurons not stated in the paper, but traced back to PMID:861729: "Rat hippocampal neurons in dispersed cell culture"
Gene products: Arc

Annotated activities:
1. activity of Arc [cell-based assay, confocal microscopy, electron microscopy, immunodetection assay, over expression analysis: PMID 17088211]
   occurs in: postsynaptic density membrane (part of glutamatergic synapse (part of hippocampal formation)) [PMID 17088211]